TRAF2
Organism: Homo sapiens

Complexes listed under this subunit:
1. TRAF2, RIPK1 [KEGG-MEDICUS]
2. TRAF2, TRAF3 [KEGG-MEDICUS]
3. TRAF2 x3, BIRC3 [PDB; PDB:3m0a]
4. TRAF2, RIPK1, TRADD [KEGG-MEDICUS]
5. TNFRSF8 x3, TRAF2 x6 [PDB; PDB:1d01]
6. TNFRSF4 x6, TRAF2 x6 [PDB; PDB:1d0a]
7. TNFRSF1B x2, TRAF2 x6 [PDB; PDB:1ca9]
8. TRAF2 x2, TRAF1, BIRC3 [PDB; PDB:3m0d]
9. MAP3K7, TRAF2, TAB2, TRAF6 [KEGG-MEDICUS]
10. CD40 x2, TRAF2 x3 [PDB; PDB:1czz, PDB:1d00]
11. TRAF2 x6 [PDB; PDB:3m06, PDB:1ca4, PDB:1qsc]
12. TRAF5, TRAF2, RIPK1, TRADD, RIPK3 [KEGG-MEDICUS]
13. TRAF2-MALT1 complex: TRAF2, MALT1 [CORUM, Compleat; PMID 15125833]
14. DISC: TNFRSF10A, CFLAR, TNFRSF1A, FAS, TNFSF10, TRAF2, RIPK1, TRADD [SPIKE]
15. Caspase-2-TRAF2-RIP1 complex: CASP2, TRAF2, RALBP1 [Compleat; PMID 15590671]
16. TANK-TRAF2-TRAF3 complex: TRAF2, TRAF3, TANK [CORUM, Compleat; PMID 14743216]
17. TRAF2-cIAP1/BIRC2 complex: TRAF2, BIRC2 [CORUM, Compleat, hu.MAP; PMID 15861135]
18. Ternary complex (TRAF2, FADD, TRADD): TRAF2, FADD, TRADD [CORUM, Compleat; PMID 12796506]
19. TNF-R1 signaling complex: TNF, TNFRSF1A, TRAF2, RIPK1, TRADD [CORUM, SPIKE; PMID 8612133]
20. TRAF2-TRADD complex: TRAF2, TRADD [CORUM, Compleat, KEGG-MEDICUS, PDB; PMID 12796506; PDB:1f3v]
21. Tumor necrosis factor receptor 1 signaling complex: TNFRSF1A, TRAF2, BIRC2, TRADD [CORUM, Compleat; PMID 8943045]
22. TRAF2-TIFA E3 ubiquitin ligase complex: TRAF2 x3, TIFA x6 [ComplexPortal; PMID 7678926, 12923550, 29581234, 14755292]
23. TNF-R1-associated signaling complex: IKBKB, CHUK, MAP3K7, TNF, TNFRSF1A, TRAF2, BIRC3, RIPK1, TNIP1, TRADD, TAB1, RNF31, RBCK1, TAB2, IKBKG [CORUM; PMID 20005846]